The Plant Cycltide (Cyclotide) Family (TC 1.A.118)
==================================================

Transporter Classification Database family. Class 1: Channels/Pores; subclass 1.A: α-Type Channels. 4 transport systems.

1.A.118.1.1  Cyclotide, kalata-B1, kB1. Targets membranes in a process that depends on lipid interactions; hemolytic; can disrupt HIV membranes (Henriques et al., 2011).
  Example: Kalata-B1 of Oldenlandia affinis (P56254) [Plants]
  Protein: OAK1 (P56254) - Kalata-B1 - Oldenlandia affinis (Blue diamond flower) (Hedyotis affinis) - 1 TMS
  Structures: 1JJZ, 1K48, 1KAL, 1N1U, 1NB1, 1ORX, 1ZNU, 2F2I, 2F2J, 2JUE, 2KHB, 2MH1, 4TTM, 4TTN, 4TTO, 2MN1
  PMIDs: 11535828, 7703226, 17534989, 10430870, 11888199, 12482862, 12482868, 12779323
  Pfam: PF03784

1.A.118.1.2  Cyclotide, Cycloviolacin O8
  Example: Cycloviolacin O8 of Viola odovata (P58440) [Plants]
  Protein: Voc1 (P58440) - Cycloviolacin-O8 - Viola odorata (Sweet violet) - 1 TMS
  PMIDs: 15328347, 10600388, 16872274
  Pfam: PF03784

1.A.118.1.3  The Varv peptide A/Kalata-B1
  Example: Varv of Viola odorata (Q5USN7) [Plants]
  Protein: Vok1 (Q5USN7) - Varv peptide A/Kalata-B1 - Viola odorata (Sweet violet) - 1 TMS
  Structures: 1WN4
  PMIDs: 15328347, 16872274
  Pfam: PF03784

1.A.118.1.4  Cyclotide Oak6
  Example: Oak6 of Oldenlandia affinis (D8WS37) [Plants]
  Protein: D8WS37 - Cyclotide Oak6 - Oldenlandia affinis
  PMIDs: 20564018
  Pfam: PF03784